Reaction: dihydroxyacetone (MNXM460) + phosphate (MNXM9) = dihydroxyacetone phosphate (MNXM77) + H2O (WATER)
Mass and charge balanced.
Compounds:
- dihydroxyacetone (MNXM460; chebi:16016), C3H6O3, charge 0, SMILES O=C(CO)CO
- phosphate (MNXM9; chebi:43474), HO4P, charge -2, SMILES [H]OP(=O)([O-])[O-]
- dihydroxyacetone phosphate (MNXM77; chebi:57642), C3H5O6P, charge -2, SMILES O=C(CO)COP(=O)([O-])[O-]
- H2O (WATER; mnx:WATER), H2O, charge 0, SMILES [H]O[H]

The same reaction in each source database:
- BiGG: Dihydroxyacetone + Phosphate = Dihydroxyacetone phosphate + H2O H2O
- BiGG: Dihydroxyacetone + H+ + Phosphate = Dihydroxyacetone phosphate + H2O H2O
- BiGG: Dihydroxyacetone + Phosphate = H2O H2O + Dihydroxyacetone phosphate
- KEGG: Glycerone phosphate + H2O <=> Glycerone + Orthophosphate
- MetaCyc: glycerone phosphate + H2O => dihydroxyacetone + phosphate
- Rhea: dihydroxyacetone phosphate + H2O = dihydroxyacetone + phosphate
- ModelSEED: H2O + Glycerone-phosphate = Phosphate + Glycerone
- VMH: Water + Dihydroxyacetone phosphate => hydrogenphosphate + glycerone

Names: Alkaline phosphatase; Glycerone phosphate phosphohydrolase (alkaline optimum); glycerone phosphate phosphohydrolase; Glycerone phosphate phosphohydrolase; R01010; alkaline phosphatase; acid phosphatase
EC numbers: 3.1.3; 3.1.3.1 (alkaline phosphatase); 3.1.3.2 (acid phosphatase)
Source identifiers: BiGG ALKP, BiGG ALKP_1, BiGG r0242, KEGG R01010, MetaCyc RXN0-7249, Rhea 51728, ModelSEED rxn00743, VMH ALKP, VMH r0242
MetaNetX MNXR95764
